Organism: Homo sapiens
EC: 3.1.3.16

Reactions
A phosphoprotein + Water = a protein + Phosphate (experimental data)

Associated metabolites
Water; Phosphate

Gene Ontology
Biological process: metabolic process
Molecular function: manganese ion binding; phosphoprotein phosphatase activity; magnesium ion binding

Protein: Probable protein phosphatase 1N (gene PPM1N, UniProt Q8N819, HMDBP11894, locus 19q13.32)